Candidate Homo sapiens genes, from OCR of the figure and alias matching: WNT3A, WNT5B, WNT10A, DVL3, WNT5A, WNT9B, DVL2, DVL1, WNT2B, WNT9A, FZD10, YY1AP1, WNT3, WNT6, WNT11, WNT10B, WNT16, WNT4, WNT1, WNT7A, FZD4, WNT2, WNT8B, CTNNB1, FZD9, FZD6, FZD3, WNT8A, FZD2, FZD5, FZD7, FZD8, WNT7B, FZD1

Caption: Schematic representation of the interactions between the Hippo and Wnt/β-catenin signalling pathways, based on , and this study. The Hippo pathway activation induces phosphorylation and subsequent cytoplasmic translocation of YAP and TAZ, thereby suppressing TEAD-target gene transcription. At the same time, phosphorylated YAP and TAZ in the cytoplasm bind to Dvl and suppress its phosphorylation (). Moreover, YAP and TAZ bind to β-catenin and suppress its nuclear translocation (this study). In cardiomyocytes, YAP and β-catenin are recruited to common target genes (including Sox2 and Snai2) through TEAD and TCF transcription factors, respectively, and cooperatively activate these genes (). The Hippo pathway activation-induced cytoplasmic translocation of YAP suppresses expression of these genes (). Thus, the Hippo pathway activation suppresses Wnt/β-catenin signalling through multiple mechanisms.
Paper: A molecular mechanism that links Hippo signalling to the inhibition of Wnt/β-catenin signalling. Masamichi Imajo, et al. EMBO J. 2012 Mar 7;31(5):1109-1122. PMC3297994, Figure 8
Pathway figure: The interactions between the Hippo and Wnt/Beta-catenin signalling pathways, based on ,  and this study
